Hydrolysis of LPC

Organism: Homo sapiens
Source: Reactome R-HSA-1483115; GO: phospholipid metabolic process (GO:0006644)

Lysophosphatidylcholine (LPC) is hydrolyzed by phospholipases to produce glycerophosphocholine (GPCho) which is in turn hydrolyzed by glycerophosphocholine phosphodiesterase to produce choline (Cho) and glycerol-3-phosphate (G3P) (Yamashita et al. 2009, Yamashita et al. 2005, Ghomashchi et al. 2010).
Evidence (PubMed): 20705608, 15944408, 19501189

Part of: Glycerophospholipid biosynthesis

Steps in order:

Step 1: 2-acyl LPC is hydrolyzed to GPCho by PLA2[8]
Inputs: 2-acyl LPC [endoplasmic reticulum membrane] + H2O [cytosol]
Outputs: GPCho [cytosol] + LCFA(-) [endoplasmic reticulum membrane]
Enzyme or catalyst: PLA2(8) [cytosol], phosphatidylcholine lysophospholipase A1 activity (EC 3.1.1.5)
At the endoplasmic reticulum (ER) membrane, 2-acyl lysophosphatidylcholine (LPC) is hydrolyzed to glycerophosphocholine (GPCho) by cytosolic phospholipase A2 alpha/beta/delta/epsilon/zeta (PLA2G4A/B/D/E/F) (Yamashita et al. 2005, Ghomashchi et al. 2010, Yamashita et al. 2009, Sharp et al. 1994) or by Phospholipase B1-like (PLBD1) (Xu et al. 2009). PLBD1 also acts as a phospholipase A2 but in addition has the propensity to hydrolyze the lysophospholipid formed in its initial reaction.
Where:
  2-acyl LPC = 2-acyl-sn-glycero-3-phosphocholine(1+)
  GPCho = choline alfoscerate
  LCFA(-) = long-chain fatty acid anion
  PLA2(8) = any of PLA2G4A:Ca2+, PLA2G4B, PLA2G4D, PLA2G4E, PLA2G4F, PLBD1
  PLA2G4A:Ca2+ = complex of 2 Ca2+, PLA2G4A
Evidence (PubMed): 20705608, 8083230, 15944408, 19501189, 19019078
Follows, from another pathway: PC is hydrolysed to 2-acyl LPC by PLA2[7] (in Acyl chain remodelling of PC); PC is hydrolyzed to 2-acyl LPC by PLA2G4C (in Acyl chain remodelling of PC)
Next: step 6

Step 2: 2-acyl LPC is hydrolyzed to GPCho by PLA2G4C
Inputs: 2-acyl LPC [endoplasmic reticulum membrane] + H2O [cytosol]
Outputs: GPCho [cytosol] + LCFA(-) [endoplasmic reticulum membrane]
Enzyme or catalyst: PLA2G4C [endoplasmic reticulum membrane], phosphatidylcholine lysophospholipase A1 activity (EC 3.1.1.5)
At the endoplasmic reticulum (ER) membrane, 2-acyl lysophosphatidylcholine (LPC) is hydrolyzed to glycerophosphocholine (GPCho) by membrane-bound cytosolic phospholipase A2 gamma (PLA2G4C) (Yamashita et al. 2005, Ghomashchi et al. 2010, Yamashita et al. 2009).
Evidence (PubMed): 20705608, 15944408, 19501189
Follows, from another pathway: PC is hydrolysed to 2-acyl LPC by PLA2[7] (in Acyl chain remodelling of PC); PC is hydrolyzed to 2-acyl LPC by PLA2G4C (in Acyl chain remodelling of PC)
Next: step 6

Step 3: PLA2G15 hydrolyses LPC to GPCho and LCFA(-)
Inputs: H2O + lysoPC
Outputs: LCFA(-) + GPCho
Takes place in: extracellular region
Enzyme or catalyst: PLA2G15, A2-type glycerophospholipase activity (EC 3.1.1.4)
Lecithin cholesterol acyltransferase (LCAT) is a key enzyme in the esterification of plasma cholesterol. Group XV phospholipase A2 (PLA2G15 aka LCAT-like lysophospholipase, LLPL or lysosomal phospholipase A2, LPLA2) bears 49% sequence similarity to LCAT (Taniyama et al. 1999) and is present in plasma. PLA2G15 possesses both calcium-independent phospholipase A(2) and transacylase activities (Abe & Shayman 1998) and could hydrolyse lysophosphatidylcholine (lysoPC), a proatherogenic lipid, to glycerophosphorylcholine (GPCho) and a free fatty acid anion (LCFA(-)) (Taniyama et al. 1999, Hiraoka et al. 2002).
Where:
  lysoPC = lysophosphatidylcholine
Evidence (PubMed): 10092508, 11790796, 9525960
Next: step 6

Step 4: 1-acyl LPC is hydrolyzed to GPCho by PLA2G4C
Inputs: 1-acyl LPC [endoplasmic reticulum membrane] + H2O [cytosol]
Outputs: GPCho [cytosol] + LCFA(-) [endoplasmic reticulum membrane]
Enzyme or catalyst: PLA2G4C [endoplasmic reticulum membrane], phosphatidylcholine lysophospholipase A1 activity (EC 3.1.1.5)
At the endoplasmic reticulum (ER) membrane, 1-acyl lysophosphatidylcholine (LPC) is hydrolyzed to glycerophosphocholine (GPCho) by membrane-bound cytosolic phospholipase A2 gamma (PLA2G4C) (Yamashita et al. 2005, Ghomashchi et al. 2010, Yamashita et al. 2009).
Where:
  1-acyl LPC = 1-O-acyl-sn-glycero-3-phosphocholine(1+)
Evidence (PubMed): 20705608, 15944408, 19501189
Follows, from another pathway: PC is hydrolyzed to 1-acyl LPC by PLA2[5] (in Acyl chain remodelling of PC); PC is hydrolyzed to 1-acyl LPC by PLA2[6] (in Acyl chain remodelling of PC)
Next: step 6

Step 5: 1-acyl LPC is hydrolyzed to GPCho by PLA2[8]
Inputs: 1-acyl LPC [endoplasmic reticulum membrane] + H2O [cytosol]
Outputs: GPCho [cytosol] + LCFA(-) [endoplasmic reticulum membrane]
Enzyme or catalyst: PLA2(8) [cytosol], phosphatidylcholine lysophospholipase A1 activity (EC 3.1.1.5)
At the endoplasmic reticulum (ER) membrane, 1-acyl lysophosphatidylcholine (LPC) is hydrolyzed to glycerophosphocholine (GPCho) by cytosolic phospholipase A2 alpha/beta/delta/epsilon/zeta (PLA2G4A/B/D/E/F) (Yamashita et al. 2005, Ghomashchi et al. 2010, Yamashita et al. 2009, Sharp et al. 1994) or by Phospholipase B1-like (PLBD1) (Xu et al. 2009). PLBD1 also acts as a phospholipase A2 but in addition has the propensity to hydrolyze the lysophospholipid formed in its initial reaction.
Evidence (PubMed): 20705608, 8083230, 15944408, 19501189, 19019078
Follows, from another pathway: PC is hydrolyzed to 1-acyl LPC by PLA2[5] (in Acyl chain remodelling of PC); PC is hydrolyzed to 1-acyl LPC by PLA2[6] (in Acyl chain remodelling of PC)
Next: step 6

Step 6: GPCho is hydrolyzed to Cho and G3P by GPCPD1
Inputs: GPCho + H2O
Outputs: G3P + Cho
Takes place in: cytosol
Enzyme or catalyst: GPCPD1, glycerophosphodiester phosphodiesterase activity (EC 3.1.4.46)
In the cytosol, glycerophosphocholine phosphodiesterase (GPCPD1, also known as GDE5) hydrolyzes glycerophosphocholine (GPCho) to produce choline (Cho) and glycerol-3-phosphate (G3P). This event has been inferred from mice. GPCPD1 has also been characterized in humans (Ota et al. 2004).
Where:
  G3P = sn-glycerol 3-phosphate(2-)
  Cho = choline
Evidence (PubMed): 14702039
Leads on, in another pathway, to: G3P is acylated to 1-acyl LPA by GPAM/GPAT2 (OM) (in Synthesis of PA); Synthesis of o-acetylcholine (in Acetylcholine Neurotransmitter Release Cycle); G3P is acylated to 1-acyl LPA by AGPAT6 (in Synthesis of PA); Cho is phosphorylated to PCho by CHK dimer (in Synthesis of PC)

Participating genes (9): GPCPD1, PLA2G15, PLA2G4A, PLA2G4B, PLA2G4C, PLA2G4D, PLA2G4E, PLA2G4F, PLBD1